Organism: Homo sapiens
Source: miRTarBase
Content: experimentally tested microRNA to target interactions; genes are those of the organism named

Weak evidence from HITS-CLIP, PMID 19536157 (1):
- HACD4 (3-hydroxyacyl-CoA dehydratase 4)

Weak evidence from HITS-CLIP, PMID 23706177 (1):
DBT

Weak evidence from HITS-CLIP, PMID 23824327 (3):
POMGNT1, ZDHHC20, TXNL4B

Weak evidence from HITS-CLIP, PMID 24906430 (1):
- PYGO1 (pygopus family PHD finger 1)

Weak evidence from HITS-CLIP, PMID 27418678 (5):
- NMNAT2 (nicotinamide nucleotide adenylyltransferase 2)
- ZC3H12D (zinc finger CCCH-type containing 12D)
- GRIK2 (glutamate ionotropic receptor kainate type subunit 2)
- MYO5A (myosin VA)
- ERBB3 (erb-b2 receptor tyrosine kinase 3)

Weak evidence from HITS-CLIP, PMID 28735896 (2):
ITPA, WNT10A

Weak evidence from PAR-CLIP, PMID 20371350 (4):
- GRIN2D (glutamate ionotropic receptor NMDA type subunit 2D)
- PTPRF (protein tyrosine phosphatase receptor type F)
- RUNX3 (RUNX family transcription factor 3)
- TGOLN2 (trans-golgi network protein 2)

Weak evidence from PAR-CLIP, PMID 21572407 (3):
- TMEM63A (transmembrane protein 63A)
- GIGYF1 (GRB10 interacting GYF protein 1)
- TNRC18P2 (trinucleotide repeat containing 18 pseudogene 2)

Weak evidence from PAR-CLIP, PMID 22012620 (1):
- CLASP1 (cytoplasmic linker associated protein 1)

Weak evidence from PAR-CLIP, PMID 22100165 (1):
ACP3

Weak evidence from PAR-CLIP, PMID 23446348 (8):
- DFFA (DNA fragmentation factor subunit alpha)
- KCNE3 (potassium voltage-gated channel subfamily E regulatory subunit 3)
- KHSRP (KH-type splicing regulatory protein)
- QSOX1 (quiescin sulfhydryl oxidase 1)
- RAB3B (RAB3B, member RAS oncogene family)
- ZBTB47 (zinc finger and BTB domain containing 47)
- ZFP30 (ZFP30 zinc finger protein)
- ZNF799 (zinc finger protein 799)

Weak evidence from PAR-CLIP, PMID 23592263 (61):
NGFR DDX39B UBALD1 DCX TEX261 RTN4R CYP2B6 TP53 IL2RB CALR LAMC1 RICTOR LY6E DDA1 SESTD1 ARL8A GXYLT2 VSIR MFRP PPM1F UNC5B ZNF436 SAA1 NEDD9 KLF16
ZC3H12B TXLNA PNPLA6 FTSJ3 CAPN15 TRIM44 RREB1 ZNF467 TPM3 RUSF1 C19orf53 PHYKPL RAB15 RCE1 RAB2A CDKN1A MID1IP1 PLA2G2C HEMK1 KCNK3 RBM28 FXR2 CXCL16 CCDC6 TM9SF3
PPP6R1 PLEC SETD1B ARMH3 VANGL1 CCNY BCL3 STMN3 OTUB1 RHOXF2B ANK1

Weak evidence from PAR-CLIP, PMID 24398324 (1):
- ANKRD45 (ankyrin repeat domain 45)

Weak evidence from PAR-CLIP, PMID 26701625 (49):
CD276 CBX8 DUS2 TMEM51 NACC1 COL1A1 NLE1 FBXL19 HOXA7 SECISBP2L HOXB6 POLR2E EFNB1 ASB16 CTXN1 IER2 CNBP FKBP4 DOT1L PKM NAB2 ITGA11 ZNF251 SH3BP1 TFAP4
GALNT10 TMEM138 E2F4 P4HB SPSB1 AP1S1 TCF3 FKBP8 DAB2IP SCAMP4 ZBTB46 LMNB2 PLD3 RAB1B BCL2L1 MTSS2 ARL4C ZC3H7B MIDN GET3 DCXR ARHGDIA GPS1 NFIC

Weak evidence from PAR-CLIP, PMID 27292025 (8):
ATL2, GSTO1, NDUFB11, RHOB, RNF40, SGSM2, SPCS3, TLN1

microRNA: hsa-miR-6752-5p
